Caption: Overview of the adenylyl cyclase–cyclicAMP signaling system. In this signaling pathway, the binding of agonists to receptors leads to the activation of G proteins, which in turn activate adenylyl cyclase. In the inactive state the α subunit of G protein is bound to GDP and to βγ subunits. The binding of agonists to receptors causes an interaction of receptors with G proteins, which, in turn, releases GDP in exchange with GTP. This leads to generation of α-GTP and a βγ subunits dimer. Both α and βγ subunits can interact with effectors. Activation of adenylyl cyclase causes generation of cAMP from ATP. cAMP binds to the regulatory (R) subunits of tetrameric PKA holoenzymes. The binding of cAMP to an R subunit lowers its affinity for the C subunit. This causes the release of free catalytic (C) subunits. The C subunit can catalyze reversible protein phosphorylation and irreversible phosphorylation of newly synthesized peptides. Phosphorylation of substrates can occur in the cytoplasm or, after translocation of the C subunits, in the nucleus. One of the substrates of PKA is transcription factor cyclicAMP response element binding protein CREB, which regulates transcription of many neuronally expressed genes, including brain-derived neurotrophic factor (BDNF). The exchange protein activated by cAMP (Epac) is stimulated by cAMP to exchange GDP with GTP on Rap-1. Rap can also be regulated by phosphorylation by a C subunit of PKA. Deactivation of PKA is achieved through degradation of cAMP to 5’AMP by cAMP-specific phosphodiesterases.
Paper: Adenylyl cyclase-cyclicAMP signaling in mood disorders: Role of the crucial phosphorylating enzyme protein kinase A. Yogesh Dwivedi, et al. Neuropsychiatr Dis Treat. 2008 Feb;4(1):161-176. PMC2515915, Figure 1
Pathway figure: Adenylyl cyclase–cyclicAMP signaling system
